# choline transporter (3-hydroxy-3-methylglutaryl-CoA transporter, ?, UniProt Z0Z000)

Organism: Arabidopsis thaliana

## Transport
Choline: Cytosol => Peroxisome; transporter in Peroxisome

## Function
3-hydroxy-3-methylglutaryl-CoA transporter is a predicted transporter localized to the mitochondria inner membrane that is theorized to import 3-hydroxy-3-methylglutaryl-CoA into the mitochondrial matrix from the cytosol.